Binding site, signaling pathway and functional effect of various intracellular signaling molecules and co-factors on IKs
Gating and Regulation of KCNQ1 and KCNQ1 + KCNE1 Channel Complexes. Yundi Wang, et al. Front Physiol. 2020;11:504. PMC7287213, F7

Binding site, signaling pathway and functional effect of various intracellular signaling molecules and co-factors on IKs. Left Table: Functional effect of protein kinase A (PKA) phosphorylation, ATP, Ca2+, CaM, CaM1234, and PIP2 on IKs where “+” and “–” denotes a stimulatory and inhibitory effect, respectively. “Obligatory” indicates ATP is required for channel conductance. Left panel: Cartoon of the single transmembrane β-subunit KCNE1 and the α-subunit KCNQ1. KCNQ1 consists of 6 transmembrane domains (TM1-4 and TM5-6 form the voltage sensor and pore domain, respectively) and 4 helices (A–D). Four KCNQ1 subunits come together to form the channel with 1-4 KCNE1 subunits. Binding sites for ATP, CaM/CaM1234 and PIP2 as well as sites of PKA phosphorylation are depicted using colored arrows (for binding sites) or directly on KCNQ1 (for PKA phosphorylation). Ca2+ is known to bind to CaM but not CaM1234 however, Ca2+ may modulate the channel by binding and interacting with other proteins and/or other locations on the IKs channel complex which are presently unknown. Right Table: The impact of KCNE1:KCNQ1 stoichiometry on the phosphorylation of residues S27 and S92 by PKA and the consequent functional effect. Checkmarks indicate PKA phosphorylation occurs or a functional effect is seen on the respective stoichiometrically fixed KCNE1:KCNQ1 complex (EQ, EQQ, EQQQQ, and KCNQ1). The “X” indicates a functional effect is not seen despite PKA phosphorylation of KCNQ1. Right panel: Signaling pathway for β-adrenergic enhancement of IKs current through PKA phosphorylation.
